References for The Dystroglycan (DG) Family (TC 9.B.277)

Vélez-Aguilera, G., J. de Dios Gómez-López, G.E. Jiménez-Gutiérrez, A. Vásquez-Limeta, M.S. Laredo-Cisneros, P. Gómez, S.J. Winder, and B. Cisneros. (2018). Control of nuclear β-dystroglycan content is crucial for the maintenance of nuclear envelope integrity and function. Biochim. Biophys. Acta. 1865: 406-420.